Reaction: cis-2-coumarate + H(+) = coumarin + H2O
Mass and charge balanced.

The same reaction in each source database:
- KEGG: cis-2-Hydroxycinnamate <=> Coumarin + H2O
- MetaCyc: H+ + cis-2-coumarate => coumarin + H2O
- ModelSEED: H+ + 2-Coumarinate = H2O + Rattex

Names: R04999; RXN-8037; rxn1306_p; rxn1306_v

Source identifiers: KEGG R04999, MetaCyc RXN-8037, ModelSEED rxn03403, ModelSEED rxn33286, ModelSEED rxn33288
MetaNetX MNXR109277
